AMFR (Homo sapiens): relations recorded in PhosphoSitePlus

AMFR has its phosphorylation controlled by CDK5 [PMID 18669648, 21712546, 24719451, 25814448, 27251275, 28528366].